MNXR203725: reaction in the MetaNetX namespace

Reaction: N(alpha)-acetyl-L-alanine + L-alanyl-L-alanine = N(alpha)-acetyl-L-alanyl-L-alanyl-L-alanine + H2O
Mass and charge balanced.
Compounds:
- N(alpha)-acetyl-L-alanine (MNXM1102171; chebi:133520), C5H8NO3, charge -1, SMILES CC(=O)N[C@@H](C)C(=O)[O-]
- L-alanyl-L-alanine (MNXM1364009; chebi:195181), C6H12N2O3, charge 0, SMILES C[C@H]([NH3+])C(=O)N[C@@H](C)C(=O)[O-]
- N(alpha)-acetyl-L-alanyl-L-alanyl-L-alanine (MNXM1412597; chebi:233106), C11H18N3O5, charge -1, SMILES CC(=O)N[C@@H](C)C(=O)N[C@@H](C)C(=O)N[C@@H](C)C(=O)[O-]
- H2O (WATER; mnx:WATER), H2O, charge 0, SMILES [H]O[H]

The same reaction in each source database:
- Rhea 83511: N(alpha)-acetyl-L-alanyl-L-alanyl-L-alanine + H2O = N(alpha)-acetyl-L-alanine + L-alanyl-L-alanine
